Reaction catalysed:
- 5-phospho-alpha-D-ribose 1-diphosphate + nicotinate + ATP + H2O = nicotinate beta-D-ribonucleotide + ADP + phosphate + diphosphate
Rhea reactions: 5-phospho-alpha-D-ribose 1-diphosphate + nicotinate + ATP + H2O = nicotinate beta-D-ribonucleotide + ADP + phosphate + diphosphate (RHEA:36163)
Cofactors recorded on its proteins: Mg(2+) (11), Mn(2+) (11)
Pathways recorded on its proteins:
- Cofactor biosynthesis; NAD(+) biosynthesis; nicotinate D-ribonucleotide from nicotinate (163)

Swiss-Prot proteins (163 in 159 organisms):
- Acidovorax ebreus (strain TPSY) (Diaphorobacter sp. (strain TPSY)): pncB (B9MHC7)
- Acidovorax sp. (strain JS42): pncB (A1W8S8)
- Acinetobacter baumannii (strain ACICU): pncB (B2I1P1)
- Acinetobacter baumannii (strain ATCC 17978 / DSM 105126 / CIP 53.77 / LMG 1025 / NCDC KC755 / 5377): pncB (A3MA25)
- Acinetobacter baylyi (strain ATCC 33305 / BD413 / ADP1): pncB (Q6F6W1)
- Agrobacterium fabrum (strain C58 / ATCC 33970) (Agrobacterium tumefaciens (strain C58)): pncB (Q8UIS9)
- Arabidopsis thaliana (Mouse-ear cress): NAPRT1 (Q8RWM2), NAPRT2 (Q84WV8)
- Bacillus subtilis (strain 168): pncB (O32090)
- Bartonella bacilliformis (strain ATCC 35685 / KC583 / Herrer 020/F12,63): pncB (A1UUA2)
- Bartonella henselae (strain ATCC 49882 / DSM 28221 / CCUG 30454 / Houston 1) (Rochalimaea henselae): pncB (Q6G5H6)
- Bartonella quintana (strain Toulouse) (Rochalimaea quintana): pncB (Q6G0X7)
- Bartonella tribocorum (strain DSM 28219 / CCUG 45778 / CIP 105476 / IBS 506): pncB (A9ILN1)
- Bordetella bronchiseptica (strain ATCC BAA-588 / NCTC 13252 / RB50) (Alcaligenes bronchisepticus): pncB (Q7WCZ8)
- Bordetella parapertussis (strain 12822 / ATCC BAA-587 / NCTC 13253): pncB (Q7W5G3)
- Bordetella pertussis (strain Tohama I / ATCC BAA-589 / NCTC 13251): pncB (Q7VTF7)
- Bordetella petrii (strain ATCC BAA-461 / DSM 12804 / CCUG 43448 / CIP 107267 / Se-1111R): pncB (A9IIC5)
- Bos taurus (Bovine): NAPRT (A5PK51)
- Bradyrhizobium diazoefficiens (strain JCM 10833 / BCRC 13528 / IAM 13628 / NBRC 14792 / USDA 110): pncB (Q89SS3)
- Bradyrhizobium sp. (strain BTAi1 / ATCC BAA-1182): pncB (A5E8V7)
- Bradyrhizobium sp. (strain ORS 278): pncB (A4YK54)
- Brucella abortus (strain 2308): pncB (Q2YNV6)
- Brucella abortus (strain S19): pncB (B2S8A9)
- Brucella abortus biovar 1 (strain 9-941): pncB (Q57FQ9)
- Brucella anthropi (strain ATCC 49188 / DSM 6882 / CCUG 24695 / JCM 21032 / LMG 3331 / NBRC 15819 / NCTC 12168 / Alc 37) (Ochrobactrum anthropi): pncB (A6WV52)
- Brucella canis (strain ATCC 23365 / NCTC 10854 / RM-666): pncB (A9M757)
- Brucella melitensis biotype 1 (strain ATCC 23456 / CCUG 17765 / NCTC 10094 / 16M): pncB (Q8YEP2)
- Brucella melitensis biotype 2 (strain ATCC 23457): pncB (C0RGH3)
- Brucella suis (strain ATCC 23445 / NCTC 10510): pncB (B0CIM5)
- Brucella suis biovar 1 (strain 1330): pncB (Q8G340)
- Buchnera aphidicola subsp. Acyrthosiphon pisum (strain 5A): pncB (B8D9E6)
- Buchnera aphidicola subsp. Acyrthosiphon pisum (strain APS) (Acyrthosiphon pisum symbiotic bacterium): pncB (P57442)
- Buchnera aphidicola subsp. Acyrthosiphon pisum (strain Tuc7): pncB (B8D7P8)
- Buchnera aphidicola subsp. Schizaphis graminum (strain Sg): pncB (Q8K9I6)
- Burkholderia ambifaria (strain ATCC BAA-244 / DSM 16087 / CCUG 44356 / LMG 19182 / AMMD) (Burkholderia cepacia (strain AMMD)): pncB (Q0BH38)
- Burkholderia ambifaria (strain MC40-6): pncB (B1YVJ0)
- Burkholderia cenocepacia (strain HI2424): pncB (A0K5S6)
- Burkholderia mallei (strain ATCC 23344): pncB (Q62LW1)
- Burkholderia orbicola (strain AU 1054): pncB (Q1BXX4)
- Burkholderia orbicola (strain MC0-3): pncB (B1JY80)
- Burkholderia pseudomallei (strain K96243): pncB (Q63S63)
- Burkholderia vietnamiensis (strain G4 / LMG 22486) (Burkholderia cepacia (strain R1808)): pncB (A4JCM8)
- Caenorhabditis elegans: nprt-1 (Q95XX1)
- Chelativorans sp. (strain BNC1): pncB (Q11HJ2)
- Chromobacterium violaceum (strain ATCC 12472 / DSM 30191 / JCM 1249 / CCUG 213 / NBRC 12614 / NCIMB 9131 / NCTC 9757 / MK): pncB (Q7NSK2)
- Chromohalobacter israelensis (strain ATCC BAA-138 / DSM 3043 / CIP 106854 / NCIMB 13768 / 1H11) (Chromohalobacter salexigens): pncB (Q1QZ10)
- Citrobacter koseri (strain ATCC BAA-895 / CDC 4225-83 / SGSC4696): pncB (A8AIE5)
- Cronobacter sakazakii (strain ATCC BAA-894) (Enterobacter sakazakii): pncB (A7MEW8)
- Cupriavidus necator (strain ATCC 17699 / DSM 428 / KCTC 22496 / NCIMB 10442 / H16 / Stanier 337) (Ralstonia eutropha): pncB (Q0K8J9)
- Danio rerio (Zebrafish) (Brachydanio rerio): naprt (Q6P3H4)
- Desulforapulum autotrophicum (strain ATCC 43914 / DSM 3382 / VKM B-1955 / HRM2) (Desulfobacterium autotrophicum): pncB (C0QFM5)
- Dictyostelium discoideum (Social amoeba): naprt (Q55G10)
- Drosophila melanogaster (Fruit fly): Naprt (Q9VQX4)
- Ectopseudomonas mendocina (strain ymp) (Pseudomonas mendocina): pncB (A4XS60)
- Edwardsiella ictaluri (strain 93-146): pncB (C5BD56)
- Enterobacter sp. (strain 638): pncB (A4W8V0)
- Erwinia tasmaniensis (strain DSM 17950 / CFBP 7177 / CIP 109463 / NCPPB 4357 / Et1/99): pncB (B2VC92)
- Escherichia coli (strain 55989 / EAEC): pncB (B7LE31)
- Escherichia coli (strain K12 / DH10B): pncB (B1X8N5)
- Escherichia coli (strain K12 / MC4100 / BW2952): pncB (C4ZQ57)
- Escherichia coli (strain K12): pncB (P18133)
- Escherichia coli (strain SE11): pncB (B6I904)
- Escherichia coli (strain SMS-3-5 / SECEC): pncB (B1LJT2)
- Escherichia coli O127:H6 (strain E2348/69 / EPEC): pncB (B7UN17)
- Escherichia coli O139:H28 (strain E24377A / ETEC): pncB (A7ZK22)
- Escherichia coli O157:H7: pncB (Q8XDE8)
- Escherichia coli O157:H7 (strain EC4115 / EHEC): pncB (B5YT65)
- Escherichia coli O17:K52:H18 (strain UMN026 / ExPEC): pncB (B7N398)
- Escherichia coli O45:K1 (strain S88 / ExPEC): pncB (B7MHP0)
- Escherichia coli O6:H1 (strain CFT073 / ATCC 700928 / UPEC): pncB (Q8FJ98)
- Escherichia coli O7:K1 (strain IAI39 / ExPEC): pncB (B7NM43)
- Escherichia coli O8 (strain IAI1): pncB (B7M860)
- Escherichia coli O81 (strain ED1a): pncB (B7MS49)
- Escherichia coli O9:H4 (strain HS): pncB (A7ZYN4)
- Escherichia fergusonii (strain ATCC 35469 / DSM 13698 / CCUG 18766 / IAM 14443 / JCM 21226 / LMG 7866 / NBRC 102419 / NCTC 12128 / CDC 0568-73): pncB (B7LNU8)
- Gillisella ampelina (strain ATCC BAA-846 / DSM 112012 / S4) (Agrobacterium vitis): pncB (B9JYR4)
- Herminiimonas arsenicoxydans: pncB (A4G168)
- Homo sapiens (Human): NAPRT (Q6XQN6)
- Mesorhizobium japonicum (strain LMG 29417 / CECT 9101 / MAFF 303099) (Mesorhizobium loti (strain MAFF 303099)): pncB (Q98D24)
- Methanococcoides burtonii (strain DSM 6242 / NBRC 107633 / OCM 468 / ACE-M): pncB (Q12Z05)
- Methanosarcina acetivorans (strain ATCC 35395 / DSM 2834 / JCM 12185 / C2A): pncB (Q8TMW6)
- Methanosarcina mazei (strain ATCC BAA-159 / DSM 3647 / Goe1 / Go1 / JCM 11833 / OCM 88) (Methanosarcina frisia): pncB (Q8PSJ3)
- Mus musculus (Mouse): Naprt (Q8CC86)
- Mycobacterium tuberculosis (strain ATCC 25618 / H37Rv): pncB1 (P9WJI9), pncB2 (P9WJI7)
- Mycobacterium tuberculosis (strain CDC 1551 / Oshkosh): pncB1 (P9WJI8), pncB2 (P9WJI6)
- Neisseria gonorrhoeae (strain ATCC 700825 / FA 1090): pncB (Q5F836)
- Neisseria gonorrhoeae (strain NCCP11945): pncB (B4RL23)
- Neisseria meningitidis serogroup A / serotype 4A (strain DSM 15465 / Z2491): pncB (Q9JTM8)
- Neisseria meningitidis serogroup B (strain ATCC BAA-335 / MC58): pncB (Q9JYM9)
- Neisseria meningitidis serogroup C (strain 053442): pncB (A9M0T9)
- Nitrobacter hamburgensis (strain DSM 10229 / NCIMB 13809 / X14): pncB (Q1QI14)
- Pectobacterium atrosepticum (strain SCRI 1043 / ATCC BAA-672) (Erwinia carotovora subsp. atroseptica): pncB (Q6D454)
- Pectobacterium carotovorum subsp. carotovorum (strain PC1): pncB (C6DFB8)
- Photobacterium profundum (strain SS9): pncB (Q6LRA6)
- Photorhabdus laumondii subsp. laumondii (strain DSM 15139 / CIP 105565 / TT01) (Photorhabdus luminescens subsp. laumondii): pncB (Q7N621)
- Polaromonas sp. (strain JS666 / ATCC BAA-500): pncB (Q128P8)
- Proteus mirabilis (strain HI4320): pncB (B4EVC0)
- Pseudomonas aeruginosa (strain ATCC 15692 / DSM 22644 / CIP 104116 / JCM 14847 / LMG 12228 / 1C / PRS 101 / PAO1): pncB1 (Q9HUP4), pncB2 (Q9HW26)
- Pseudomonas fluorescens (strain Pf0-1): pncB (Q3KIW4)
- Pseudomonas putida (strain ATCC 47054 / DSM 6125 / CFBP 8728 / NCIMB 11950 / KT2440): pncB (Q88DF7)
- Pseudomonas putida (strain ATCC 700007 / DSM 6899 / JCM 31910 / BCRC 17059 / LMG 24140 / F1): pncB (A5W9Q6)
- Pseudomonas putida (strain GB-1): pncB (B0KKX3)
- Pseudomonas savastanoi pv. phaseolicola (strain 1448A / Race 6) (Pseudomonas syringae pv. phaseolicola (strain 1448A / Race 6)): pncB (Q48NY1)
- Pseudomonas syringae pv. syringae (strain B728a): pncB (Q4ZYV7)
- Pseudomonas syringae pv. tomato (strain ATCC BAA-871 / DC3000): pncB (Q87VL5)
- Psychromonas ingrahamii (strain DSM 17664 / CCUG 51855 / 37): pncB (A1SVJ9)
- Ralstonia nicotianae (strain ATCC BAA-1114 / GMI1000) (Ralstonia solanacearum): pncB (Q8Y0L2)
- Ralstonia pickettii (strain 12J): pncB (B2U8V2)
- Rattus norvegicus (Rat): Naprt (Q6XQN1)
- Rhizobium etli (strain ATCC 51251 / DSM 11541 / JCM 21823 / NBRC 15573 / CFN 42): pncB (Q2KDT0)
- Rhizobium etli (strain CIAT 652): pncB (B3PXL5)
- Rhizobium leguminosarum bv. trifolii (strain WSM2304): pncB (B5ZWU4)
- Rhizobium meliloti (strain 1021) (Ensifer meliloti) (Sinorhizobium meliloti): pncB (Q92S49)
- Rhizobium rhizogenes (strain K84 / ATCC BAA-868) (Agrobacterium radiobacter): pncB (B9J6S5)
- Saccharomyces cerevisiae (strain ATCC 204508 / S288c) (Baker's yeast): NPT1 (P39683)
- Salmonella agona (strain SL483): pncB (B5F1U0)
- Salmonella arizonae (strain ATCC BAA-731 / CDC346-86 / RSK2980): pncB (A9MHU8)
- Salmonella choleraesuis (strain SC-B67): pncB (Q57QZ3)
- Salmonella dublin (strain CT_02021853): pncB (B5FQ81)
- Salmonella enteritidis PT4 (strain P125109): pncB (B5QZD8)
- Salmonella gallinarum (strain 287/91 / NCTC 13346): pncB (B5R8M1)
- Salmonella heidelberg (strain SL476): pncB (B4TDS5)
- Salmonella newport (strain SL254): pncB (B4T172)
- Salmonella paratyphi A (strain AKU_12601): pncB (B5BBM4)
- Salmonella paratyphi A (strain ATCC 9150 / SARB42): pncB (Q5PGD8)
- Salmonella paratyphi B (strain ATCC BAA-1250 / SPB7): pncB (A9N6Y6)
- Salmonella paratyphi C (strain RKS4594): pncB (C0PXX2)
- Salmonella schwarzengrund (strain CVM19633): pncB (B4TRW6)
- Salmonella typhi: pncB (Q8Z7Y9)
- Salmonella typhimurium (strain LT2 / SGSC1412 / ATCC 700720): pncB (P22253)
- Schizosaccharomyces pombe (strain 972 / ATCC 24843) (Fission yeast): SPAC1486.06 (Q9UTK3)
- Serratia proteamaculans (strain 568): pncB (A8GCJ6)
- Shigella boydii serotype 18 (strain CDC 3083-94 / BS512): pncB (B2TUE4)
- Shigella boydii serotype 4 (strain Sb227): pncB (Q31YR6)
- Shigella dysenteriae serotype 1 (strain Sd197): pncB (Q32E52)
- Shigella flexneri: pncB (Q83LN3)
- Shigella sonnei (strain Ss046): pncB (Q3Z3I9)
- Sinorhizobium fredii (strain NBRC 101917 / NGR234): pncB (C3MFW1)
- Sinorhizobium medicae (strain WSM419) (Ensifer medicae): pncB (A6U5X9)
- Sodalis glossinidius (strain morsitans): pncB (Q2NU84)
- Thermoplasma acidophilum (strain ATCC 25905 / DSM 1728 / JCM 9062 / NBRC 15155 / AMRC-C165): Ta1145 (Q9HJ28)
- Verminephrobacter eiseniae (strain EF01-2): pncB (A1WJL0)
- Vibrio campbellii (strain ATCC BAA-1116): pncB (A7N4I5)
- Vibrio cholerae serotype O1 (strain ATCC 39315 / El Tor Inaba N16961): pncB (Q9KN67)
- Vibrio cholerae serotype O1 (strain ATCC 39541 / Classical Ogawa 395 / O395): pncB (A5F1F1)
- Vibrio cholerae serotype O1 (strain M66-2): pncB (C3LUC2)
- Vibrio parahaemolyticus serotype O3:K6 (strain RIMD 2210633): pncB (Q87JE4)
- Vibrio vulnificus (strain CMCP6): pncB (Q8DA38)
- Vibrio vulnificus (strain YJ016): pncB (Q7MK41)
- Xanthomonas campestris pv. campestris (strain 8004): pncB (Q4UQS8)
- Xanthomonas campestris pv. campestris (strain ATCC 33913 / DSM 3586 / NCPPB 528 / LMG 568 / P 25): pncB (Q8PCP3)
- Xanthomonas campestris pv. campestris (strain B100): pncB (B0RVE9)
- Xanthomonas citri pv. citri (strain 306): pncB (Q8PGU5)
- Xanthomonas euvesicatoria pv. vesicatoria (strain 85-10) (Xanthomonas campestris pv. vesicatoria): pncB (Q3BPD5)
- Xylella fastidiosa (strain 9a5c): pncB (Q9PED1)
- Xylella fastidiosa (strain Temecula1 / ATCC 700964): pncB (Q87EC4)
- Yersinia enterocolitica serotype O:8 / biotype 1B (strain NCTC 13174 / 8081): pncB (A1JMP2)
- Yersinia pestis: pncB (Q8ZG93)
- Yersinia pseudotuberculosis serotype I (strain IP32953): pncB (Q66CG6)
- Yersinia pseudotuberculosis serotype O:1b (strain IP 31758): pncB (A7FJU4)

This is EC 6.3.4.21, nicotinate phosphoribosyltransferase.
Other names: niacin ribonucleotidase; nicotinic acid mononucleotide glycohydrolase; nicotinic acid mononucleotide pyrophosphorylase; nicotinic acid phosphoribosyltransferase
Class: Ligases (EC 6.-.-.-) > Forming carbon-nitrogen bonds (EC 6.3.-.-) > Other carbon--nitrogen ligases (EC 6.3.4.-)
Comments:
- The enzyme, which is involved in pyridine nucleotide recycling, can form beta-nicotinate D-ribonucleotide and diphosphate from nicotinate and 5-phospho-alpha-D-ribose 1-diphosphate (PRPP) in the absence of ATP.
- However, when ATP is available the enzyme is phosphorylated resulting in a much lower Km for nicotinate.
- The phospho-enzyme is hydrolyzed during the transferase reaction, regenerating the low affinity form.
- The presence of ATP shifts the products/substrates equilibrium from 0.67 to 1100.
- Formerly EC 2.4.2.11.
